Possible Homo sapiens genes, matched automatically to the figure's text: F3, F7, F10, F12, F2, F11, VWF, F8, CPB2, A2M, PLG, FH, C3, CS, CD59, CR1, C2, CR2

Caption: Effect of lung cancer alteration on the sputum proteome, on the complement and coagulation cascades pathway (KEGG:05171), highlighting protein perturbation according to our quantification results and showing coherent cascades.
Paper: diaPASEF Proteomics and Feature Selection for the Description of Sputum Proteome Profiles in a Cohort of Different Subtypes of Lung Cancer Patients and Controls. María del Sol Arenas-De Larriva, et al. Int J Mol Sci. 2022 Aug;23(15):8737. PMC9369298, F3
Pathway figure: diaPASEF Proteomics and Feature Selection for the Description of Sputum Proteome Profiles in a Cohort of Different Subtypes of Lung Cancer Patients and Controls
